EC 2.7.2.10: phosphoglycerate kinase (GTP)

Reaction catalysed:
- (2R)-3-phosphoglycerate + GTP = (2R)-3-phospho-glyceroyl phosphate + GDP
Class: Transferases (EC 2.-.-.-) > Transferring phosphorus-containing groups (EC 2.7.-.-) > Phosphotransferases with a carboxy group as acceptor (EC 2.7.2.-)
Rhea reactions: (2R)-3-phosphoglycerate + GTP = (2R)-3-phospho-glyceroyl phosphate + GDP (RHEA:23332)
